Carnitine metabolism in Salmonella paratyphi B (strain ATCC BAA-1250 / SPB7)

Class: Amine and polyamine metabolism

Member: Crotonobetainyl-CoA reductase, gene caiA (SPAB_00090), UniProt A9MYJ9, EC 1.3.8.13
  4-(trimethylamino)butanoyl-CoA + oxidized [electron-transfer flavoprotein] + H(+) = crotonobetainyl-CoA + reduced [electron-transfer flavoprotein] [RHEA:51584]
  Cofactors: FAD
  Location: Cytoplasm
  Evidence for the pathway: by sequence model
Member: Crotonobetaine/carnitine--CoA ligase, gene caiC (SPAB_00087), UniProt A9MYJ6, EC 6.2.1.48
  4-(trimethylamino)butanoate + ATP + CoA = 4-(trimethylamino)butanoyl-CoA + AMP + diphosphate [RHEA:55960]
  crotonobetaine + ATP + CoA = crotonobetainyl-CoA + AMP + diphosphate [RHEA:30079]
  (R)-carnitine + ATP + CoA = (R)-carnitinyl-CoA + AMP + diphosphate [RHEA:28514]
  Function: Catalyzes the transfer of CoA to carnitine, generating the initial carnitinyl-CoA needed for the CaiB reaction cycle. Also has activity toward crotonobetaine and gamma-butyrobetaine.
  Evidence for the pathway: by sequence model
Member: Carnitinyl-CoA dehydratase, gene caiD (SPAB_00086), UniProt A9MYJ5, EC 4.2.1.149
  (R)-carnitinyl-CoA = crotonobetainyl-CoA + H2O [RHEA:28338]
  Function: Catalyzes the reversible dehydration of L-carnitinyl-CoA to crotonobetainyl-CoA.
  Evidence for the pathway: by sequence model
Member: Carnitine operon protein CaiE, gene caiE (SPAB_00085), UniProt A9MYJ4
  Function: Overproduction of CaiE stimulates the activity of CaiB and CaiD.
  Evidence for the pathway: by sequence model
Member: L-carnitine/gamma-butyrobetaine antiporter, gene caiT (SPAB_00091), UniProt A9MYK0
  4-(trimethylamino)butanoate(in) + (R)-carnitine(out) = 4-(trimethylamino)butanoate(out) + (R)-carnitine(in) [RHEA:29427]
  Location: Cell inner membrane; Multi-pass membrane protein
  Function: Catalyzes the exchange of L-carnitine for gamma-butyrobetaine.
  Evidence for the pathway: by sequence model
Member: Protein FixA, gene fixA (SPAB_00094), UniProt A9MYK3
  Function: Required for anaerobic carnitine reduction. May bring reductant to CaiA.
  Evidence for the pathway: by sequence model
